MNXR167850: reaction in the MetaNetX namespace

Reaction: a 1-acyl-sn-glycero-3-phosphocholine (MNXM1108002) + (9Z,12Z)-octadecadienoate (MNXM1108069) = 1-acyl-2-(9Z,12Z)-octadecadienoyl-sn-glycero-3-phosphocholine (MNXM4227) + H2O (WATER)
Not balanced or not checked.
Compounds:
- a 1-acyl-sn-glycero-3-phosphocholine (MNXM1108002; chebi:58168), C9H19NO7P*, charge 0, SMILES [*]C(=O)OC[C@@H](O)COP(=O)([O-])OCC[N+](C)(C)C
- (9Z,12Z)-octadecadienoate (MNXM1108069; chebi:30245), C18H31O2, charge -1, SMILES CCCCC/C=C\C/C=C\CCCCCCCC(=O)[O-]
- 1-acyl-2-(9Z,12Z)-octadecadienoyl-sn-glycero-3-phosphocholine (MNXM4227; chebi:60000), C27H49NO8P*, charge 0, SMILES [*]C(=O)OC[C@H](COP(=O)([O-])OCC[N+](C)(C)C)OC(=O)CCCCCCC/C=C\C/C=C\CCCCC
- H2O (WATER; mnx:WATER), H2O, charge 0, SMILES [H]O[H]

The same reaction in each source database:
- Rhea 40643: 1-acyl-2-(9Z,12Z)-octadecadienoyl-sn-glycero-3-phosphocholine + H2O = a 1-acyl-sn-glycero-3-phosphocholine + (9Z,12Z)-octadecadienoate + H(+)
